Increased, intracellular serotonin leads to Increased, packaged serotonin
Key event relationship 1525, AOP-Wiki
Upstream event: Increased, intracellular serotonin
Downstream event: Increased, packaged serotonin

Part of:
- Serotonin transporter activation to seizure (AOP 223)
- Serotonin transporter activation to depression (AOP 224)
- Serotonin transporter activation to agitation (AOP 225)